HOXA1
Type: protein
Organism: Homo sapiens
Identifier: P49639
Protein name: Homeobox protein Hox-A1

Curated causal relations that act on it:
1. PKNOX1 (Homeobox protein PKNOX1) up-regulates the activity of HOXA1 by binding.
  Evidence (PMID 9582372; Homo sapiens, HEK-293 cell): Our results are consistent with a primary interaction of the YPWM motif of HOXA1 with the homeodomain of PBX. HOX proteins are dependent upon cofactors of the PBX family for specificity of DNA binding.
2. KDM6A (Lysine-specific demethylase 6A) increases the expression of HOXA1 by transcriptional regulation.
  Evidence (PMID 24561908; Homo sapiens): Evidence for direct involvement of UTX in regulation of HOX gene activity was demonstrated through UTX knockdown experiments in HEK293T cells in which loss of UTX induced transcriptional repression of HOXA and HOXC clusters.